Pathway figure: Redox homeostasis and metabolic shift through activation of the Nrf2-Keap1 pathway and regulation of the NAD+/NADH ratio by PM redox enzymes
Paper: Insights into the New Cancer Therapy through Redox Homeostasis and Metabolic Shifts. Dong-Hoon Hyun. Cancers (Basel). 2020 Jul;12(7):1822. PMC7408991, Figure 4
Text mining of the figure suggests these Homo sapiens genes: SIRT1, KEAP1, FOXO3

Caption: Redox homeostasis and metabolic shift through activation of the Nrf2-Keap1 pathway and regulation of the NAD+/NADH ratio by PM redox enzymes. Disulfide bonds between Nrf2 and Keap1 are broken by oxidative stress and other Nrf2 activators. Activated Nrf2 is translocated into the nucleus, combined with CBP/p300 and FOXO3, and bound to ARE, which results in the expression of detoxifying enzymes. Under further oxidative/metabolic stress, expressed cytosolic NQO1 can be translocated into the inner surface of the PM. A high NAD+/NADH ratio is induced by stimulating b5R and PM NQO1 to activate SIRT1-PGC-1α signaling and enhance mitochondrial bioenergetics. Abbreviations: ARE, antioxidant response element; CBP, cAMP response element binding protein; Cyt. NQO1, cytosolic form of NADH-quinone oxidoreductase 1; FOXO3, Forkhead family of transcription factor 3; GST, glutathione S-transferase; p300, E1A binding protein; p53, tumor suppressor encoded by TP53; PKC, protein kinase C; PM NQO1, plasma membrane bound NQO1; PGC-1α, peroxisome proliferator-activated receptor-γ coactivator).
